# COX5B
Type: protein
Organism: Homo sapiens
Identifier: P10606
Protein name: Cytochrome c oxidase subunit 5B, mitochondrial

Targets:
1. COX5B up-regulates Oxidative_phosphorylation (phenotype) (indirect). PMID 23021218
2. COX5B down-regulates Cell_cycle_exit (phenotype) (indirect). PMID 18701479
3. COX5B down-regulates Skeletal_muscle_differentiation (phenotype) (indirect). PMID 18701479
4. COX5B is a component of Cytochrome c oxidase-Mitochondrial respiratory chain complex IV (complex). PMID 30030361